CMP-3-deoxy-D-manno-octulosonate biosynthesis in Shigella flexneri serotype 5b (strain 8401)

Class: Nucleotide-sugar biosynthesis

Sub-pathway: CMP-3-deoxy-D-manno-octulosonate from 3-deoxy-D-manno-octulosonate and CTP
Step 1 of 1: 3-deoxy-manno-octulosonate cytidylyltransferase, gene kdsB (SFV_0919), UniProt Q0SWZ7, EC 2.7.7.38
  3-deoxy-alpha-D-manno-oct-2-ulosonate + CTP = CMP-3-deoxy-beta-D-manno-octulosonate + diphosphate [RHEA:23448]
  Location: Cytoplasm
  Evidence for the pathway: by sequence model
